Regulation of mRNA splicing and central nervous system development enabled by fam50a Drer
GO-CAM causal activity model. Organism: Danio rerio.
Gene products: fam50a

Activities:
1. activity of fam50a [PMID 32703943]
   is causally upstream of or within regulation of mRNA splicing, via spliceosome [PMID 32703943]

2. activity of fam50a [PMID 32703943]
   is causally upstream of or within embryonic cranial skeleton morphogenesis [PMID 32703943]

3. activity of fam50a [PMID 32703943]
   is causally upstream of or within central nervous system development [PMID 32703943]
Other statements:
- central nervous system development
- embryonic cranial skeleton morphogenesis
- fam50a
- molecular_function